Organism: Homo sapiens
Source: Vesiclepedia, tissue

Members (58):
1. ANXA1, ATP1A1, ATP1B1, C1QB, C1QC, C4BPA, C7, C8G, C9, CFB, CNFN, CR1, DSP, EVPL, EZR, FLG, FXYD2, GSTM3, HRNR, ITIH4, MASP2, PPL, PRDX2, RHCG, SERPINA3, SERPING1, SLC12A1, SLC12A2, SLC12A3, SLC13A1, SLC13A2, SLC13A3, SLC17A1, SLC17A3, SLC22A4, SLC22A5, SLC23A1, SLC34A2, SLC38A2, SLC4A4, SLC5A1, SLC5A10, SLC5A11, SLC5A12, SLC5A2, SLC5A8, SLC5A9, SLC6A8, SLC9A3, TF
2. TGM1, TSC2, TSG101, UPK1A, UPK1B, UPK2, UPK3A, YWHAZ

Category: Urine 